Reaction catalysed:
- N-benzyloxycarbonyl-L-leucine + H2O + H(+) = benzyl alcohol + L-leucine + CO2
Rhea reactions: N-benzyloxycarbonyl-L-leucine + H2O + H(+) = benzyl alcohol + L-leucine + CO2 (RHEA:18901)

This is EC 3.5.1.64, N(alpha)-benzyloxycarbonylleucine hydrolase.
Class: Hydrolases (EC 3.-.-.-) > Acting on carbon-nitrogen bonds, other than peptide bonds (EC 3.5.-.-) > In linear amides (EC 3.5.1.-)
Comments:
- Also acts on N(alpha)-t-butoxycarbonyl-L-leucine, and, more slowly, on the corresponding derivatives of L-aspartate, L-methionine, L-glutamate and L-alanine (cf. EC 3.5.1.58).
